Osteoclasts and Microgravity
Osteoclasts and Microgravity. John Kelly Smith. Life (Basel). 2020 Sep;10(9):207. PMC7555718, F4

Membrane expressed osteoclast-associated receptor (OSCAR) and triggering receptor expressed in myeloid cells-2 (TREM2) pair with adaptor molecules, Fc receptor common gamma chain (FcRγ) and DNAX-activating protein 12 k-DA (DAP12) to activate immunoreceptor tyrosine-based activation motif (ITAM). ITAM activates spleen tyrosine kinase (SyK), Burton’s tyrosine kinase (BtK), and phospholipase C gamma (PLCγ) to induce calcium signaling which is required to activate cAMP response element-binding protein (CREB) and the calcineurin pathway, a key costimulatory pathway of NFATc1 and an important signaling component of a number of immune cell receptors.

Candidate Homo sapiens genes, from OCR of the figure and alias matching: OSCAR, SYK, BTK, TEC, NFATC1
